Loss-of-function mutations in DBT cause MSUD2

Organism: Homo sapiens
Source: Reactome R-HSA-9865113

Loss-of-function mutations in DBT disrupt the integrity of the E2 subunit of BCKDH, resulting in MSUD2 (reviewed in Strauss et al, 2020; Biswas et al, 2019).
PMID: 31084571, 20301495

Part of: Maple Syrup Urine Disease

Steps:

Reaction 1: DBT loss-of-function mutants don't synthesize BCAA-CoA
Failed reaction: it does not take place, and no products form. Normal inputs: CoA + BCAA-lipoH2-K105-DBT
Takes place in: mitochondrial matrix
Defective catalyst: DBT mutant-BCKDH, lacking its normal acyltransferase activity, transferring groups other than amino-acyl groups (active unit: DBT mutants) (EC 2.3.1)
Loss-of-function alleles of DBT are associated with classic, intermittent and thiamine-responsive forms of MSUD (Tsuruta et al, 1998; Fisher et al, 1991; Mitsubishi et al, 1991; Chuang et al, 1997; Ali and Ngu, 2018; reviewed in Strauss et al, 2020; Biswas et al, 2019). Overall, mutations in DBT account for approximately 20% of the presumed pathogenic mutations associated with MSUD, and DBT mutations appear to arise more frequently through deletion events than is observed for MSUD-associated mutations in other genes (reviewed in Strauss et al, 2020).
Functional studies have been performed on only a handful of DBT mutations (Indo et al, 1987; Indo et al, 1988; Mitsubuchi et al, 1991; Tsuruta et al, 1998); however modelling based on the solved NMR structure suggests that many of these mutations may affect subunit association and the hydrophobic core, thus destabilizing the overall assembly and activity of the BCKDH complex (Chang et al, 2002; Mitsubuchi et al, 1991; Tsuruta et al, 1998; Fisher et al, 1991). The following mutations in DBT are classified as "pathogenic" or "likely pathogenic" in ClinVar, with the exception of S399C which has no pathogenicity designated. The mutations are annotated either as members or candidates of the disease set based on levels of experimental evidence available:
member:
I98M: Tsuruta et al, 1998; Indo et al, 1987
candidates:
P276C: Fisher et al, 1991
S399C: Ali and Ngu, 2018
K313_Y338del: Mitsubuchi et al, 1991.
Where:
  CoA = coenzyme A(4-)
  BCAA-lipoH2-K105-DBT = any of 2-Methylbutyryl-lipoH2-K105-DBT, Isobutyryl-lipoH2-K105-DBT, Isovaleryl-lipoH2-K105-DBT
  2-Methylbutyryl-lipoH2-K105-DBT: with N6-lipoyl-L-lysine at 105
  Isobutyryl-lipoH2-K105-DBT: with N6-lipoyl-L-lysine at 105
  Isovaleryl-lipoH2-K105-DBT: with N6-lipoyl-L-lysine at 105
  DBT mutant-BCKDH = complex of DLD dimer:2xFAD, 24 DBT mutants, 12 BCKDHA:BCKDHB tetramer
  DLD dimer:2xFAD = complex of 2 DLD, 2 FAD
  DBT mutants = any of I98M Lipo-K105-DBT, P276C Lipo-K105-DBT, S399C Lipo-K105-DBT, K313_Y338del Lipo-K105-DBT
  I98M Lipo-K105-DBT: with N6-lipoyl-L-lysine at 105
  P276C Lipo-K105-DBT: with N6-lipoyl-L-lysine at 105
  S399C Lipo-K105-DBT: with N6-lipoyl-L-lysine at 105
  K313_Y338del Lipo-K105-DBT: with N6-lipoyl-L-lysine at 105, Deletion of residues 313 to 338
  BCKDHA:BCKDHB tetramer = complex of 2 BCKDHA, 2 BCKDHB, 2 TDP, 4 K+
  TDP = thiamine(1+) diphosphate(3-)
PMID: 31084571, 11839747, 3597778, 3417306, 2010537, 30228974, 1847055, 9621512, 9239422, 20301495

Genes (4): BCKDHA, BCKDHB, DBT, DLD